MNXR160084: Long O-antigen group O:65 ligase

Reaction: Periplasmic lipopolysaccharide group O:65 with a long O antigen polysaccharide + undecaprenyl diphosphate = Periplasmic O antigen group O:65 polysaccharide with a long chain length (25 repeat units) + Core oligosaccharide lipid A
Not balanced or not checked.
Compounds:
- Periplasmic lipopolysaccharide group O:65 with a long O antigen polysaccharide (MNXM1092190; biggM:LPS65__L)
- undecaprenyl diphosphate (MNXM1364680; chebi:53042), C55H92O7P2, charge 0, SMILES CC(C)=CCCC(C)=CCCC(C)=CCCC(C)=CCCC(C)=CCCC(C)=CCCC(C)=CCCC(C)=CCCC(C)=CCCC(C)=CCCC(C)=CCOP(=O)(O)OP(=O)(O)O
- Periplasmic O antigen group O:65 polysaccharide with a long chain length (25 repeat units) (MNXM1092398; biggM:OA65__L)
- Core oligosaccharide lipid A (MNXM47647; biggM:colipa), C176H307N2O100P4, charge -7, SMILES CCCCCCCCCCCCCC(=O)OC(CCCCCCCCCCC)CC(=O)OC1C(NC(=O)CC(CCCCCCCCCCC)OC(=O)CCCCCCCCCCC)C(OCC2OC(OP(=O)([O-])O)C(NC(=O)CC(O)CCCCCCCCCCC)C(OC(=O)CC(O)CCCCCCCCCCC)C2O)OC(COC2(C(=O)[O-])CC(OC3(C(=O)[O-])CC(OC4(C(=O)[O-])CC(O)C(O)C(C(O)CO)O4)C(OC4OC(C)C(O)C(O)C4O)C(C(O)CO)O3)C(OC3OC(C(O)CO)C(OP(=O)([O-])O)C(OC4OC(C(O)COC5OC(C(O)CO)C(O)C(O)C5O)C(OP(=O)([O-])O)C(OC5OC(COC6OC(CO)C(O)C(O)C6O)C(O)C(OC6OC(CO)C(O)C(O)C6OC6OC(COC7OC(C(O)CO)C(O)C(O)C7O)C(O)C(O)C6O)C5O)C4O)C3O)C(C(O)CO)O2)C1OP(=O)([O-])O

The same reaction in each source database:
- BiGG OA65LL (Long O-antigen group O:65 ligase): H+ + Undecaprenyl diphosphate + Periplasmic lipopolysaccharide group O:65 with a long O antigen polysaccharide = Core oligosaccharide lipid A + Periplasmic O antigen group O:65 polysaccharide with a long chain length (25 repeat units)
